VDAC2: innate immunity interactions
Curated in InnateDB. Organism: Homo sapiens.

- BCL2L1 and BAK1 physically associate with VDAC2 (physical association). anti tag coimmunoprecipitation, epithelial cell, melanoma cell line, PMID 22705850
- BCL2L1 physically associates with VDAC2 (physical association). anti tag coimmunoprecipitation, epithelial cell, melanoma cell line, PMID 22705850
- CDK2 physically associates with VDAC2 (physical association). coimmunoprecipitation, embryonic stem cell line, PMID 21319273
- VDAC1 and VDAC2 physically associate with NOS3 (physical association). anti bait coimmunoprecipitation, epithelial cell, pulmonary artery, PMID 22842492